Reaction: 7 NADH (MNXM10) + 8 acetyl-CoA (MNXM1104266) + 7 H(+) (MNXM1) + 6 H2O2 (MNXM732620) = (9Z)-hexadecenoyl-CoA (MNXM1364251) + 7 CoA (MNXM727276) + 6 O2 (MNXM735438) + 7 NAD(+) (MNXM8) + 7 H2O (WATER)
Mass and charge balanced.
Compounds:
- NADH (MNXM10; chebi:57945), C21H27N7O14P2, charge -2, SMILES NC(=O)C1=CN([C@@H]2O[C@H](COP(=O)([O-])OP(=O)([O-])OC[C@H]3O[C@@H](N4C=NC5=C4N=CN=C5N)[C@H](O)[C@@H]3O)[C@@H](O)[C@H]2O)C=CC1
- acetyl-CoA (MNXM1104266; chebi:57288), C23H34N7O17P3S, charge -4, SMILES CC(=O)SCCNC(=O)CCNC(=O)[C@H](O)C(C)(C)COP(=O)([O-])OP(=O)([O-])OC[C@H]1O[C@@H](N2C=NC3=C2N=CN=C3N)[C@H](O)[C@@H]1OP(=O)([O-])[O-]
- H(+) (MNXM1; mnx:PROTON), H, charge 1, SMILES [H+]
- H2O2 (MNXM732620; chebi:16240), H2O2, charge 0, SMILES [H]OO[H]
- (9Z)-hexadecenoyl-CoA (MNXM1364251; chebi:61540), C37H60N7O17P3S, charge -4, SMILES CCCCCC/C=C\CCCCCCCC(=O)SCCNC(=O)CCNC(=O)[C@H](O)C(C)(C)COP(=O)([O-])OP(=O)([O-])OC[C@H]1O[C@@H](N2C=NC3=C2N=CN=C3N)[C@H](O)[C@@H]1OP(=O)([O-])[O-]
- CoA (MNXM727276; chebi:57287), C21H32N7O16P3S, charge -4, SMILES CC(C)(COP(=O)([O-])OP(=O)([O-])OC[C@H]1O[C@@H](N2C=NC3=C2N=CN=C3N)[C@H](O)[C@@H]1OP(=O)([O-])[O-])[C@@H](O)C(=O)NCCC(=O)NCCS
- O2 (MNXM735438; chebi:15379), O2, charge 0, SMILES O=O
- NAD(+) (MNXM8; chebi:57540), C21H26N7O14P2, charge -1, SMILES NC(=O)C1=CC=C[N+]([C@@H]2O[C@H](COP(=O)([O-])OP(=O)([O-])OC[C@H]3O[C@@H](N4C=NC5=C4N=CN=C5N)[C@H](O)[C@@H]3O)[C@@H](O)[C@H]2O)=C1
- H2O (WATER; mnx:WATER), H2O, charge 0, SMILES [H]O[H]

The same reaction in each source database:
- BiGG: 8 Acetyl-CoA + 6 Hydrogen peroxide + 7 H+ + 7 Nicotinamide adenine dinucleotide - reduced = 7 Coenzyme A + 7 H2O H2O + Hexadecenoyl-CoA (n-C16:1CoA) + 7 Nicotinamide adenine dinucleotide + 6 O2 O2

Names: Fatty acid oxidation

Source identifiers: BiGG FAO161p_odd
MetaNetX MNXR99251
